Biotin biosynthesis in Mycobacterium tuberculosis (strain CDC 1551 / Oshkosh)

Class: Cofactor biosynthesis

Member: 8-amino-7-oxononanoate synthase 1, gene bioF1 (MT1620), UniProt P9WQ86, EC 2.3.1.47
  6-carboxyhexanoyl-[ACP] + L-alanine + H(+) = (8S)-8-amino-7-oxononanoate + holo-[ACP] + CO2 [RHEA:42288]
  Cofactors: pyridoxal 5'-phosphate
  Function: Catalyzes the decarboxylative condensation of pimeloyl-[acyl-carrier protein] and L-alanine to produce 8-amino-7-oxononanoate (AON), [acyl-carrier protein], and carbon dioxide.

Sub-pathway: 7,8-diaminononanoate from 8-amino-7-oxononanoate (SAM route)
Step 1 of 1: Adenosylmethionine-8-amino-7-oxononanoate aminotransferase, gene bioA (MT1619), UniProt P9WQ80, EC 2.6.1.62
  (8S)-8-amino-7-oxononanoate + S-adenosyl-L-methionine = S-adenosyl-4-methylsulfanyl-2-oxobutanoate + (7R,8S)-7,8-diammoniononanoate [RHEA:16861]
  Cofactors: pyridoxal 5'-phosphate
  Location: Cytoplasm

Sub-pathway: biotin from 7,8-diaminononanoate
Step 1 of 2: ATP-dependent dethiobiotin synthetase BioD, gene bioD (MT1621), UniProt P9WPQ4, EC 6.3.3.3
  (7R,8S)-7,8-diammoniononanoate + CO2 + ATP = (4R,5S)-dethiobiotin + ADP + phosphate + 3 H(+) [RHEA:15805]
  Cofactors: Mg(2+)
  Location: Cytoplasm
  Function: Catalyzes a mechanistically unusual reaction, the ATP-dependent insertion of CO2 between the N7 and N8 nitrogen atoms of 7,8-diaminopelargonic acid (DAPA, also called 7,8-diammoniononanoate) to form a ureido ring.
  Evidence for the pathway: by sequence model
Step 2 of 2: Biotin synthase, gene bioB (MT1624), UniProt P9WPQ6, EC 2.8.1.6
  (4R,5S)-dethiobiotin + (sulfur carrier)-SH + 2 reduced [2Fe-2S]-[ferredoxin] + 2 S-adenosyl-L-methionine = (sulfur carrier)-H + biotin + 2 5'-deoxyadenosine + 2 L-methionine + 2 oxidized [2Fe-2S]-[ferredoxin] [RHEA:22060]
  Cofactors: [4Fe-4S] cluster, [2Fe-2S] cluster
  Evidence for the pathway: by sequence model
